aculene A (cpd39026) in ModelSEED biochemistry

formula C19H25NO3, charge 0; SMILES CC=C1CC(=O)[C@]2(C)C1=CC=C(C)C[C@@H]2OC(=O)[C@@H]1CCCN1; InChIKey QWWBIUBQRVDFGE-IEZWGBDMSA-N

Synonyms: (2S)-2-({[(3aR,4S)-1-ethyl-3a,6-dimethyl-3-oxo-3,3a,4,5-tetrahydroazulen-4-yl]oxy}carbonyl)pyrrolidinium; aculene A cation

ChEBI 155914

Formed in:
- aculene C + L-prolyl-[peptidyl-carrier protein] <=> aculene A + holo-[peptidyl-carrier protein] (rxn55790)
- O2 + 2-Oxoglutarate + aculene B => H2O + CO2 + Succinate + aculene A (rxn55792)